EC 2.7.1.226: L-serine kinase (ADP) (BRENDA)
BRENDA pathways: dapdiamides biosynthesis
MetaCyc pathways: L-cysteine biosynthesis VIII (Thermococcus kodakarensis)

Protein:
- serK (Q5JD03); Thermococcus kodakarensis, Thermococcus kodakarensis ATCC BAA-918 [Nagata 2017, Makino 2016]

Natural substrates and products:
- ADP + L-serine -> AMP + O-phospho-L-serine; Thermococcus kodakarensis, Thermococcus kodakarensis ATCC BAA-918 [Nagata 2017]

Substrates and products:
- activity is specific towards free serine, and not observed with threonine, homoserine and serine residues within a peptide; Thermococcus kodakarensis, Thermococcus kodakarensis ATCC BAA-918 [Makino 2016]
- ADP + L-serine -> AMP + O-phospho-L-serine; Thermococcus kodakarensis, Thermococcus kodakarensis ATCC BAA-918 [Makino 2016]

KM:
- 2.4 mM for ADP (pH 7.5, 85°C); Thermococcus kodakarensis [Makino 2016]
- 5.1 mM for L-serine (pH 7.5, 85°C); Thermococcus kodakarensis [Makino 2016]

kcat:
- 204 s-1 for ADP (pH 7.5, 85°C); Thermococcus kodakarensis [Makino 2016]
- 218 s-1 for L-serine (pH 7.5, 85°C); Thermococcus kodakarensis [Makino 2016]

kcat/KM:
- 42.4 mM-1 s-1 for L-serine (pH 7.5, 85°C); Thermococcus kodakarensis [Makino 2016]
- 86.4 mM-1 s-1 for ADP (pH 7.5, 85°C); Thermococcus kodakarensis [Makino 2016]

Function:
- physiological function (SerK is a free serine kinase involved in cysteine biosynthesis); Thermococcus kodakarensis [Nagata 2017]

Variants:
- E30A (substantial decrease in the activity); Thermococcus kodakarensis [Nagata 2017]

Crystal structure:
- the overall structure is divided into two domains , with a large cleft in the AMP complex and in the ADP complex. The cleft is closed in the ternary product complex with O-phospho-L-serine and AMP. The closure may reorient the carboxyl group of E30 near to the Ogamma atom of Ser. The Ogamma atom may be deprotonated by E30 and attack the beta-phosphate of ADP to form O-phospho-L-serine; Thermococcus kodakarensis [Nagata 2017]

Names used:
- serK; Thermococcus kodakarensis [Nagata 2017]
- TK0378; Thermococcus kodakarensis [Makino 2016]

References:
[Nagata 2017] Nagata, R.; Fujihashi, M.; Kawamura, H.; Sato, T.; Fujita, T.; Atomi, H.; Miki, K. Structural study on the reaction mechanism of a free serine kinase involved in cysteine biosynthesis (2017), ACS Chem. Biol., 12, 1514-1523 .
[Makino 2016] Makino, Y.; Sato, T.; Kawamura, H.; Hachisuka, S.; Takeno, R.; Imanaka, T.; Atomi, H. An archaeal ADP-dependent serine kinase involved in cysteine biosynthesis and serine metabolism (2016), Nat. Commun., 7, 13446 .